MIA
Organism: Homo sapiens
Identifier: Q16674
Protein name: Melanoma-derived growth regulatory protein

Regulation collected from pathway and interaction resources:
1. Signalling regulators without a cited paper, each activates MIA: HMGB1 [Wang]
2. SOX9 (Transcription factor SOX-9) induces transcription of MIA [ExTRI, HOCOMOCO, NTNU.Curated, Pavlidis2021, TRRUST, DoRothEA confidence A; PMID 10320524, 12783851, 15722556, 23727861]
3. NONO (Non-POU domain-containing octamer-binding protein) induces transcription of MIA [TRRUST; PMID 23672612, 24349210]
4. SOX10 (Transcription factor SOX-10) induces transcription of MIA [ExTRI, TRRUST, DoRothEA confidence D; PMID 12783851, 24608986]
5. HMGA2 (High mobility group protein HMGI-C) represses transcription of MIA [TFactS; PMID 17914116]
6. RELA (Transcription factor p65) induces transcription of MIA [HTRI, HTRIdb, JASPAR, DoRothEA confidence C; PMID 12665595]
7. YBX1 (Y-box-binding protein 1) induces transcription of MIA [TRRUST, DoRothEA confidence D; PMID 23672612]
8. ZBTB7A (Zinc finger and BTB domain-containing protein 7A) represses transcription of MIA [NTNU.Curated; PMID 23727861]
9. hsa-let-7b* targets the mRNA of MIA [ncRDeathDB; PMID 25679326]
10. hsa-let-7b-5p targets the mRNA of MIA [ncRDeathDB; PMID 25679326]

Intercellular roles and location: extracellular, ligand, secreted